EC 2.6.1.9: histidinol-phosphate transaminase

Reaction catalysed:
- L-histidinol phosphate + 2-oxoglutarate = 3-(imidazol-4-yl)-2-oxopropyl phosphate + L-glutamate
Other names: Histidinol-phosphate aminotransferase; Imidazole acetol-phosphate transaminase; imidazolylacetolphosphate aminotransferase
Class: Transferases (EC 2.-.-.-) > Transferring nitrogenous groups (EC 2.6.-.-) > Transaminases (EC 2.6.1.-)
Rhea reactions: L-histidinol phosphate + 2-oxoglutarate = 3-(imidazol-4-yl)-2-oxopropyl phosphate + L-glutamate (RHEA:23744)
Cofactors recorded on its proteins: pyridoxal 5'-phosphate (508), Zn(2+) (1)
Pathways recorded on its proteins:
- Amino-acid biosynthesis; L-histidine biosynthesis; L-histidine from 5-phospho-alpha-D-ribose 1-diphosphate (506)

Swiss-Prot proteins (508 in 458 organisms):
- Acetobacter pasteurianus (Acetobacter turbidans): hisC (P45358)
- Acidiphilium cryptum (strain JF-5): hisC (A5FVN2)
- Acidovorax ebreus (strain TPSY) (Diaphorobacter sp. (strain TPSY)): hisC (B9MDV4)
- Acidovorax sp. (strain JS42): hisC (A1W431)
- Acinetobacter baumannii (strain AB0057): hisC (B7I6C5)
- Acinetobacter baumannii (strain AB307-0294): hisC (B7GZI3)
- Acinetobacter baumannii (strain ACICU): hisC (B2HTW5)
- Acinetobacter baumannii (strain ATCC 17978 / DSM 105126 / CIP 53.77 / LMG 1025 / NCDC KC755 / 5377): hisC (A3M2I8)
- Acinetobacter baumannii (strain AYE): hisC (B0V7Q2)
- Acinetobacter baumannii (strain SDF): hisC (B0VV21)
- Acinetobacter baylyi (strain ATCC 33305 / BD413 / ADP1): hisC (Q6FEC7)
- Aeromonas hydrophila subsp. hydrophila (strain ATCC 7966 / DSM 30187 / BCRC 13018 / CCUG 14551 / JCM 1027 / KCTC 2358 / NCIMB 9240 / NCTC 8049): hisC (A0KKB7)
- Aeromonas salmonicida (strain A449): hisC (A4SMP7)
- Agrobacterium fabrum (strain C58 / ATCC 33970) (Agrobacterium tumefaciens (strain C58)): hisC (Q8U9W3)
- Akkermansia muciniphila (strain ATCC BAA-835 / DSM 22959 / JCM 33894 / BCRC 81048 / CCUG 64013 / CIP 107961 / Muc): hisC (B2UPR9)
- Aliarcobacter butzleri (strain RM4018) (Arcobacter butzleri): hisC (A8EWM9)
- Aliivibrio fischeri (strain ATCC 700601 / ES114) (Vibrio fischeri): hisC (Q5E637)
- Aliivibrio fischeri (strain MJ11) (Vibrio fischeri): hisC (B5FDA0)
- Aliivibrio salmonicida (strain LFI1238) (Vibrio salmonicida (strain LFI1238)): hisC (B6EJ89)
- Alkaliphilus oremlandii (strain OhILAs) (Clostridium oremlandii (strain OhILAs)): hisC (A8MEH2)
- Anaeromyxobacter sp. (strain Fw109-5): hisC (A7HCR6)
- Anoxybacillus flavithermus (strain DSM 21510 / WK1): hisC (B7GHJ8)
- Aquifex aeolicus (strain VF5): hisC (O67857)
- Arabidopsis thaliana (Mouse-ear cress): HISN6A (B9DHD3), HISN6B (P0DI07)
- Archaeoglobus fulgidus (strain ATCC 49558 / DSM 4304 / JCM 9628 / NBRC 100126 / VC-16): hisC1 (O28277), hisC2 (O28255)
- Aromatoleum aromaticum (strain DSM 19018 / LMG 30748 / EbN1) (Azoarcus sp. (strain EbN1)): hisC (Q5P791)
- Azorhizobium caulinodans (strain ATCC 43989 / DSM 5975 / JCM 20966 / LMG 6465 / NBRC 14845 / NCIMB 13405 / ORS 571): hisC (A8HZS2)
- Bacillus anthracis: hisC1 (Q81SV5), hisC2 (Q81P62)
- Bacillus cereus (strain ATCC 10987 / NRS 248): hisC1 (Q73AX7), hisC2 (Q736A5)
- Bacillus cereus (strain ATCC 14579 / DSM 31 / CCUG 7414 / JCM 2152 / NBRC 15305 / NCIMB 9373 / NCTC 2599 / NRRL B-3711): hisC1 (Q81FQ1), hisC2 (Q81C43)
- Bacillus cereus (strain ZK / E33L): hisC1 (Q63DL4), hisC2 (Q63A05)
- Bacillus cytotoxicus (strain DSM 22905 / CIP 110041 / 391-98 / NVH 391-98): hisC (A7GN55)
- Bacillus licheniformis (strain ATCC 14580 / DSM 13 / JCM 2505 / CCUG 7422 / NBRC 12200 / NCIMB 9375 / NCTC 10341 / NRRL NRS-1264 / Gibson 46): hisC (Q65I37)
- Bacillus pumilus (strain SAFR-032): hisC (A8FEJ6)
- Bacillus subtilis (strain 168): hisC (P17731)
- Bacillus subtilis subsp. natto: hisC (Q8KZ92)
- Bacillus thuringiensis subsp. konkukian (strain 97-27): hisC1 (Q6HL37), hisC2 (Q6HHF6)
- Bacillus velezensis (strain DSM 23117 / BGSC 10A6 / LMG 26770 / FZB42) (Bacillus amyloliquefaciens subsp. plantarum): hisC (A7Z614)
- Bacteroides fragilis (strain ATCC 25285 / DSM 2151 / CCUG 4856 / JCM 11019 / LMG 10263 / NCTC 9343 / Onslow / VPI 2553 / EN-2): hisC (Q5LAZ9)
- Bacteroides fragilis (strain YCH46): hisC (Q64RE8)
- Bacteroides thetaiotaomicron (strain ATCC 29148 / DSM 2079 / JCM 5827 / CCUG 10774 / NCTC 10582 / VPI-5482 / E50): hisC (Q8ABA8)
- Baumannia cicadellinicola subsp. Homalodisca coagulata: hisC (Q1LT68)
- Bdellovibrio bacteriovorus (strain ATCC 15356 / DSM 50701 / NCIMB 9529 / HD100): hisC (P60998)
- Beijerinckia indica subsp. indica (strain ATCC 9039 / DSM 1715 / NCIMB 8712): hisC (B2IDA4)
- Bifidobacterium adolescentis (strain ATCC 15703 / DSM 20083 / NCTC 11814 / E194a): hisC (A1A2H6)
- Bifidobacterium longum (strain NCC 2705): hisC (Q8G4S8)
- Blochmanniella floridana: hisC (Q7VQW9)
- Blochmanniella pennsylvanica (strain BPEN): hisC (Q492K2)
- Bordetella bronchiseptica (strain ATCC BAA-588 / NCTC 13252 / RB50) (Alcaligenes bronchisepticus): hisC1 (Q7WHN5), hisC2 (Q7WDY3)
- Bordetella parapertussis (strain 12822 / ATCC BAA-587 / NCTC 13253): hisC1 (Q7W6Q1), hisC2 (Q7W2Y3)
- Bordetella pertussis (strain Tohama I / ATCC BAA-589 / NCTC 13251): hisC1 (Q7VWL5), hisC2 (Q7VSZ0)
- Brachyspira hyodysenteriae (strain ATCC 49526 / WA1): hisC (C0R1Z0)
- Bradyrhizobium diazoefficiens (strain JCM 10833 / BCRC 13528 / IAM 13628 / NBRC 14792 / USDA 110): hisC1 (Q89GX0), hisC2 (Q89UL9)
- Brevibacillus brevis (strain 47 / JCM 6285 / NBRC 100599): hisC (C0ZCE7)
- Brucella abortus (strain 2308): hisC (Q2YR81)
- Brucella abortus biovar 1 (strain 9-941): hisC (Q57AR7)
- Brucella melitensis biotype 1 (strain ATCC 23456 / CCUG 17765 / NCTC 10094 / 16M): hisC (Q8YJK3)
- Brucella ovis (strain ATCC 25840 / 63/290 / NCTC 10512): hisC (A5VSV7)
- Brucella suis biovar 1 (strain 1330): hisC (Q8FY98)
- Buchnera aphidicola subsp. Acyrthosiphon pisum (strain 5A): hisC (B8D8Q3)
- Buchnera aphidicola subsp. Acyrthosiphon pisum (strain APS) (Acyrthosiphon pisum symbiotic bacterium): hisC (P57202)
- Buchnera aphidicola subsp. Acyrthosiphon pisum (strain Tuc7): hisC (B8D707)
- Buchnera aphidicola subsp. Baizongia pistaciae (strain Bp): hisC (Q89AX7)
- Buchnera aphidicola subsp. Cinara cedri (strain Cc): hisC (Q058A6)
- Buchnera aphidicola subsp. Diuraphis noxia: hisC (Q84I53)
- Buchnera aphidicola subsp. Melaphis rhois: hisC (Q84I52)
- Buchnera aphidicola subsp. Schizaphis graminum (strain Sg): hisC (Q9ZHE5)
- Buchnera aphidicola subsp. Schlechtendalia chinensis: hisC (Q84I51)
- Burkholderia lata (strain ATCC 17760 / DSM 23089 / LMG 22485 / NCIMB 9086 / R18194 / 383): hisC1 (Q39K90), hisC2 (Q39CT7), hisC3 (Q39M27)
- Burkholderia mallei (strain ATCC 23344): hisC1 (Q62GE0), hisC2 (Q62FC0)
- Burkholderia multivorans (strain ATCC 17616 / 249): hisC (Q845V2)
- Burkholderia pseudomallei (strain 1710b): hisC1 (Q3JW89), hisC2 (Q3JMZ7)
- Burkholderia pseudomallei (strain K96243): hisC1 (Q63XM1), hisC2 (Q63Q87)
- Caldanaerobacter subterraneus subsp. tengcongensis (strain DSM 15242 / JCM 11007 / NBRC 100824 / MB4) (Thermoanaerobacter tengcongensis): hisC (Q8R5Q4)
- Caldicellulosiruptor saccharolyticus (strain ATCC 43494 / DSM 8903 / Tp8T 6331): hisC (A4XMY1)
- Campylobacter concisus (strain 13826): hisC (A7ZCF3)
- Campylobacter curvus (strain 525.92): hisC (A7H084)
- Campylobacter fetus subsp. fetus (strain 82-40): hisC (A0RMN9)
- Campylobacter hominis (strain ATCC BAA-381 / DSM 21671 / CCUG 45161 / LMG 19568 / NCTC 13146 / CH001A): hisC (A7I2V8)
- Campylobacter jejuni (strain RM1221): hisC (Q5HWF4)
- Campylobacter jejuni subsp. doylei (strain ATCC BAA-1458 / RM4099 / 269.97): hisC (A7H556)
- Campylobacter jejuni subsp. jejuni serotype O:2 (strain ATCC 700819 / NCTC 11168): hisC (Q9PII2)
- Campylobacter jejuni subsp. jejuni serotype O:23/36 (strain 81-176): hisC (A1VY36)
- Campylobacter jejuni subsp. jejuni serotype O:6 (strain 81116 / NCTC 11828): hisC (A8FKA6)
- Campylobacter lari (strain RM2100 / D67 / ATCC BAA-1060): hisC (B9KDN6)
- Candida maltosa (Yeast): HIS5 (P56099)
- Carboxydothermus hydrogenoformans (strain ATCC BAA-161 / DSM 6008 / Z-2901): hisC1 (Q3AD52), hisC2 (Q3AAT6)
- Caulobacter vibrioides (strain ATCC 19089 / CIP 103742 / CB 15) (Caulobacter crescentus): hisC1 (Q9A671), hisC2 (Q9A5B6)
- Cellvibrio japonicus (strain Ueda107) (Pseudomonas fluorescens subsp. cellulosa): hisC (B3PCJ2)
- Cereibacter sphaeroides (strain ATCC 17023 / DSM 158 / JCM 6121 / CCUG 31486 / LMG 2827 / NBRC 12203 / NCIMB 8253 / ATH 2.4.1.) (Rhodobacter sphaeroides): hisC (Q3J445)
- Cereibacter sphaeroides (strain ATCC 17025 / ATH 2.4.3) (Rhodobacter sphaeroides): hisC (A4WUN9)
- Cereibacter sphaeroides (strain ATCC 17029 / ATH 2.4.9) (Rhodobacter sphaeroides): hisC (A3PIA4)
- Cereibacter sphaeroides (strain KD131 / KCTC 12085) (Rhodobacter sphaeroides): hisC (B9KPH4)
- Chelativorans sp. (strain BNC1): hisC (Q11DR9)
- Chlorobaculum parvum (strain DSM 263 / NCIMB 8327) (Chlorobium vibrioforme subsp. thiosulfatophilum): hisC (B3QP11)
- Chlorobaculum tepidum (strain ATCC 49652 / DSM 12025 / NBRC 103806 / TLS) (Chlorobium tepidum): hisC (Q8KD01)
- Chlorobium chlorochromatii (strain CaD3): hisC (Q3ARM7)
- Chlorobium limicola (strain DSM 245 / NBRC 103803 / 6330): hisC (B3ECG2)
- Chlorobium luteolum (strain DSM 273 / BCRC 81028 / 2530) (Pelodictyon luteolum): hisC (Q3B3L3)
- Chlorobium phaeobacteroides (strain DSM 266 / SMG 266 / 2430): hisC (A1BGB4)
- Chlorobium phaeovibrioides (strain DSM 265 / 1930) (Prosthecochloris vibrioformis (strain DSM 265)): hisC (A4SE60)
- Christiangramia forsetii (strain DSM 17595 / CGMCC 1.15422 / KT0803) (Gramella forsetii): hisC (A0M287)
- Chromobacterium violaceum (strain ATCC 12472 / DSM 30191 / JCM 1249 / CCUG 213 / NBRC 12614 / NCIMB 9131 / NCTC 9757 / MK): hisC (Q7P0F4)
- Chromohalobacter israelensis (strain ATCC BAA-138 / DSM 3043 / CIP 106854 / NCIMB 13768 / 1H11) (Chromohalobacter salexigens): hisC (Q1R089)
- Citrifermentans bemidjiense (strain ATCC BAA-1014 / DSM 16622 / JCM 12645 / Bem) (Geobacter bemidjiensis): hisC (B5E9W9)
- Citrobacter koseri (strain ATCC BAA-895 / CDC 4225-83 / SGSC4696): hisC (A8AEK3)
- Clostridium acetobutylicum (strain ATCC 824 / DSM 792 / JCM 1419 / IAM 19013 / LMG 5710 / NBRC 13948 / NRRL B-527 / VKM B-1787 / 2291 / W): hisC (Q97ES6)
- Clostridium beijerinckii (strain ATCC 51743 / NCIMB 8052) (Clostridium acetobutylicum): hisC (A6LUF3)
- Clostridium botulinum (strain 657 / Type Ba4): hisC (C3KVX5)
- Clostridium botulinum (strain ATCC 19397 / Type A): hisC (A7FU81)
- Clostridium botulinum (strain Hall / ATCC 3502 / NCTC 13319 / Type A): hisC (A5I245)
- Clostridium botulinum (strain Kyoto / Type A2): hisC (C1FN41)
- Clostridium botulinum (strain Langeland / NCTC 10281 / Type F): hisC (A7GDQ6)
- Clostridium botulinum (strain Okra / Type B1): hisC (B1ILA9)
- Clostridium kluyveri (strain ATCC 8527 / DSM 555 / NBRC 12016 / NCIMB 10680 / K1): hisC (A5N7Q7)
- Clostridium kluyveri (strain NBRC 12016): hisC (B9E168)
- Clostridium novyi (strain NT): hisC (A0PXP5)
- Colwellia psychrerythraea (strain 34H / ATCC BAA-681) (Vibrio psychroerythus): hisC (Q47XB7)
- Corynebacterium diphtheriae (strain ATCC 700971 / NCTC 13129 / Biotype gravis): hisC (P60999)
- Corynebacterium efficiens (strain DSM 44549 / YS-314 / AJ 12310 / JCM 11189 / NBRC 100395): hisC (Q8FNZ1)
- Corynebacterium glutamicum (strain ATCC 13032 / DSM 20300 / JCM 1318 / BCRC 11384 / CCUG 27702 / LMG 3730 / NBRC 12168 / NCIMB 10025 / NRRL B-2784 / 534): hisC (Q9KJU4)
- Corynebacterium glutamicum (strain R): hisC (A4QFG6)
- Corynebacterium jeikeium (strain K411): hisC (Q4JW58)
- Crocosphaera subtropica (strain ATCC 51142 / BH68) (Cyanothece sp. (strain ATCC 51142)): hisC (B1WY56)
- Cronobacter sakazakii (strain ATCC BAA-894) (Enterobacter sakazakii): hisC (A7MJP4)
- Cupriavidus pinatubonensis (strain JMP 134 / LMG 1197) (Cupriavidus necator (strain JMP 134)): hisC1 (Q46Y48), hisC2 (Q46WL3)
- Cutibacterium acnes (strain DSM 16379 / KPA171202) (Propionibacterium acnes): hisC (Q6A8L4)
- Cyanothece sp. (strain PCC 7425 / ATCC 29141): hisC (B8HW95)
- Cytophaga hutchinsonii (strain ATCC 33406 / DSM 1761 / CIP 103989 / NBRC 15051 / NCIMB 9469 / D465): hisC (Q11VM5)
- Dechloromonas aromatica (strain RCB): hisC1 (Q47GP2), hisC2 (Q47AL9)
- Dehalococcoides mccartyi (strain ATCC BAA-2100 / JCM 16839 / KCTC 5957 / BAV1): hisC (A5FR29)
- Dehalococcoides mccartyi (strain ATCC BAA-2266 / KCTC 15142 / 195) (Dehalococcoides ethenogenes (strain 195)): hisC (Q3Z879)
- Dehalococcoides mccartyi (strain CBDB1): hisC (Q3ZXL8)
- Deinococcus radiodurans (strain ATCC 13939 / DSM 20539 / JCM 16871 / CCUG 27074 / LMG 4051 / NBRC 15346 / NCIMB 9279 / VKM B-1422 / R1): hisC (Q9RRM7)
- Desulfitobacterium hafniense (strain DSM 10664 / DCB-2): hisC (B8FP20)
- Desulfitobacterium hafniense (strain Y51): hisC (Q24QJ1)
- Desulfotalea psychrophila (strain LSv54 / DSM 12343): hisC (Q6AQK2)
- Dinoroseobacter shibae (strain DSM 16493 / NCIMB 14021 / DFL 12): hisC (A8LK96)
- Enterobacter sp. (strain 638): hisC (A4WC70)
- Erythrobacter litoralis (strain HTCC2594): hisC (Q2N7G6)
- Escherichia coli (strain 55989 / EAEC): hisC (B7L9P8)
- Escherichia coli (strain ATCC 8739 / DSM 1576 / NBRC 3972 / NCIMB 8545 / WDCM 00012 / Crooks): hisC (B1IZ53)
- Escherichia coli (strain K12 / DH10B): hisC (B1X6V8)
- Escherichia coli (strain K12 / MC4100 / BW2952): hisC (C4ZSB0)
- Escherichia coli (strain K12): hisC (P06986)
- Escherichia coli (strain SE11): hisC (B6I848)
- Escherichia coli (strain SMS-3-5 / SECEC): hisC (B1LP20)
- Escherichia coli (strain UTI89 / UPEC): hisC (Q1RA52)
- Escherichia coli O127:H6 (strain E2348/69 / EPEC): hisC (B7UT58)
- Escherichia coli O139:H28 (strain E24377A / ETEC): hisC (A7ZNJ3)
- Escherichia coli O157:H7: hisC (Q9S5G6)
- Escherichia coli O157:H7 (strain EC4115 / EHEC): hisC (B5YU77)
- Escherichia coli O17:K52:H18 (strain UMN026 / ExPEC): hisC (B7NC61)
- Escherichia coli O1:K1 / APEC: hisC (A1ACN3)
- Escherichia coli O45:K1 (strain S88 / ExPEC): hisC (B7MDH5)
- Escherichia coli O6:H1 (strain CFT073 / ATCC 700928 / UPEC): hisC (Q8FG51)
- Escherichia coli O6:K15:H31 (strain 536 / UPEC): hisC (Q0TG66)
- Escherichia coli O7:K1 (strain IAI39 / ExPEC): hisC (B7NQG9)
- Escherichia coli O8 (strain IAI1): hisC (B7M400)
- Escherichia coli O81 (strain ED1a): hisC (B7MWU0)
- Escherichia coli O9:H4 (strain HS): hisC (A8A1P5)
- Escherichia fergusonii (strain ATCC 35469 / DSM 13698 / CCUG 18766 / IAM 14443 / JCM 21226 / LMG 7866 / NBRC 102419 / NCTC 12128 / CDC 0568-73): hisC (B7LUF2)
- Flavobacterium johnsoniae (strain ATCC 17061 / DSM 2064 / JCM 8514 / BCRC 14874 / CCUG 350202 / NBRC 14942 / NCIMB 11054 / UW101) (Cytophaga johnsonae): hisC (A5FFY0)
- Flavobacterium psychrophilum (strain ATCC 49511 / DSM 21280 / CIP 103535 / JIP02/86): hisC (A6GY79)
- Francisella philomiragia subsp. philomiragia (strain ATCC 25017 / CCUG 19701 / FSC 153 / O#319-036): hisC (B0TY45)
- Frankia casuarinae (strain DSM 45818 / CECT 9043 / HFP020203 / CcI3): hisC (Q2J8K9)
- Geobacillus kaustophilus (strain HTA426): hisC (Q5KXV3)
- Geobacillus sp. (strain WCH70): hisC (C5D3D2)
- Geobacillus thermodenitrificans (strain NG80-2): hisC (A4IQ80)
- Geobacter metallireducens (strain ATCC 53774 / DSM 7210 / GS-15): hisC (Q39YP6)
- Geobacter sp. (strain M21): hisC (C6E916)
- Geobacter sulfurreducens (strain ATCC 51573 / DSM 12127 / PCA): hisC (P61000)
- Geotalea daltonii (strain DSM 22248 / JCM 15807 / FRC-32) (Geobacter daltonii): hisC (B9LZ53)
- Geotalea uraniireducens (strain Rf4) (Geobacter uraniireducens): hisC (A5G9G1)
- Gloeobacter violaceus (strain ATCC 29082 / PCC 7421): hisC (Q7NL03)
- Gluconacetobacter diazotrophicus (strain ATCC 49037 / DSM 5601 / CCUG 37298 / CIP 103539 / LMG 7603 / PAl5): hisC (A9H311)
- Gluconobacter oxydans (strain 621H) (Gluconobacter suboxydans): hisC1 (Q5FRR4), hisC2 (Q5FQA6)
- Granulibacter bethesdensis (strain ATCC BAA-1260 / CGDNIH1): hisC (Q0BVW4)
- Haemophilus influenzae (strain 86-028NP): hisC1 (Q4QN73), hisC2 (Q4QLD1)
- Haemophilus influenzae (strain ATCC 51907 / DSM 11121 / KW20 / Rd): hisC1 (P44423), hisC2 (Q57004)
- Haemophilus influenzae (strain PittEE): hisC (A5UA19)
- Haemophilus influenzae (strain PittGG): hisC (A5UGY2)
- Hahella chejuensis (strain KCTC 2396): hisC (Q2SBJ7)
- Halalkalibacterium halodurans (strain ATCC BAA-125 / DSM 18197 / FERM 7344 / JCM 9153 / C-125) (Bacillus halodurans): hisC (Q9KCA8)
- Haloarcula marismortui (strain ATCC 43049 / DSM 3752 / JCM 8966 / VKM B-1809) (Halobacterium marismortui): hisC (Q5V4K3)
- Halobacterium salinarum (strain ATCC 29341 / DSM 671 / R1): hisC (B0R4Q4)
- Halobacterium salinarum (strain ATCC 700922 / JCM 11081 / NRC-1) (Halobacterium halobium): hisC (Q9HQS0)
- Haloferax volcanii (strain ATCC 29605 / DSM 3757 / JCM 8879 / NBRC 14742 / NCIMB 2012 / VKM B-1768 / DS2) (Halobacterium volcanii): hisC (P17736)
- Haloquadratum walsbyi (strain DSM 16790 / HBSQ001): hisC (Q18F03)
- Halorubrum lacusprofundi (strain ATCC 49239 / DSM 5036 / JCM 8891 / ACAM 34): hisC (B9LNJ8)
- Helicobacter hepaticus (strain ATCC 51449 / 3B1): hisC (Q7VIJ3)
- Hydrogenobaculum sp. (strain Y04AAS1): hisC (B4U9L1)
- Hydrogenovibrio crunogenus (strain DSM 25203 / XCL-2) (Thiomicrospira crunogena): hisC1 (Q31I36), hisC2 (Q31GD4)
- Hyphomonas neptunium (strain ATCC 15444): hisC (Q0C348)
- Idiomarina loihiensis (strain ATCC BAA-735 / DSM 15497 / L2-TR): hisC1 (Q5QZ49), hisC2 (Q5QWQ9)
- Jannaschia sp. (strain CCS1): hisC (Q28TL1)
- Klebsiella pneumoniae subsp. pneumoniae (strain ATCC 700721 / MGH 78578): hisC (A6TBC4)
- Klebsiella variicola (strain 342) (Klebsiella pneumoniae): hisC (B5XPE6)
- Lactiplantibacillus plantarum (strain ATCC BAA-793 / NCIMB 8826 / WCFS1) (Lactobacillus plantarum): hisC (Q88UE6)
- Lactococcus lactis subsp. cremoris (strain MG1363): hisC (A2RKS5)
- Lactococcus lactis subsp. cremoris (strain SK11): hisC (Q02YW3)
- Lactococcus lactis subsp. lactis (strain IL1403) (Streptococcus lactis): hisC (Q02135)
- Legionella pneumophila (strain Lens): hisC1 (Q5WX92), hisC2 (Q5WV43)
- Legionella pneumophila (strain Paris): hisC1 (Q5X5X0), hisC2 (Q5X3Q5)
- Legionella pneumophila subsp. pneumophila (strain Philadelphia 1 / ATCC 33152 / DSM 7513): hisC1 (Q5ZW88), hisC2 (Q5ZU10)
- Leptospira borgpetersenii serovar Hardjo-bovis (strain JB197): hisC (Q04QW8)
- Leptospira borgpetersenii serovar Hardjo-bovis (strain L550): hisC (Q04Z75)
- Leptospira interrogans serogroup Icterohaemorrhagiae serovar Lai (strain 56601): hisC (Q8F6W9)
- Leptospira interrogans serogroup Icterohaemorrhagiae serovar copenhageni (strain Fiocruz L1-130): hisC (Q72PG3)
- Leuconostoc citreum (strain KM20): hisC (B1N009)
- Leuconostoc mesenteroides subsp. mesenteroides (strain ATCC 8293 / DSM 20343 / BCRC 11652 / CCM 1803 / JCM 6124 / NCDO 523 / NBRC 100496 / NCIMB 8023 / NCTC 12954 / NRRL B-1118 / 37Y): hisC (Q03VY3)
- Limosilactobacillus fermentum (strain NBRC 3956 / LMG 18251) (Lactobacillus fermentum): hisC (B2GBR8)
- Listeria innocua serovar 6a (strain ATCC BAA-680 / CLIP 11262): hisC (Q92A83)
- Listeria monocytogenes serotype 4a (strain HCC23): hisC (B8DC01)
- Listeria monocytogenes serotype 4b (strain CLIP80459): hisC (C1KWM5)
- Listeria monocytogenes serotype 4b (strain F2365): hisC (Q71Y90)
- Listeria monocytogenes serovar 1/2a (strain ATCC BAA-679 / EGD-e): hisC (Q8Y5X8)
- Listeria welshimeri serovar 6b (strain ATCC 35897 / DSM 20650 / CCUG 15529 / CIP 8149 / NCTC 11857 / SLCC 5334 / V8): hisC (A0AK37)
- Lysinibacillus sphaericus (strain C3-41): hisC (B1HTD4)
- Macrococcoides caseolyticum (strain JCSC5402) (Macrococcus caseolyticus): hisC (B9EAC1)
- Mannheimia succiniciproducens (strain KCTC 0769BP / MBEL55E): hisC1 (Q65S79), hisC2 (Q65RB2)
- Maricaulis maris (strain MCS10) (Caulobacter maris): hisC (Q0AM22)
- Marinomonas sp. (strain MWYL1): hisC (A6VUD3)
- Mesorhizobium japonicum (strain LMG 29417 / CECT 9101 / MAFF 303099) (Mesorhizobium loti (strain MAFF 303099)): hisC1 (Q987C8), hisC2 (Q98G10), hisC3 (Q98B00)
- Methanobrevibacter smithii (strain ATCC 35061 / DSM 861 / OCM 144 / PS): hisC (A5UKY0)
- Methanocaldococcus jannaschii (strain ATCC 43067 / DSM 2661 / JAL-1 / JCM 10045 / NBRC 100440) (Methanococcus jannaschii): hisC (Q58365)
- Methanocella arvoryzae (strain DSM 22066 / NBRC 105507 / MRE50): hisC (Q0W253)
- Methanococcoides burtonii (strain DSM 6242 / NBRC 107633 / OCM 468 / ACE-M): hisC (Q12U08)
- Methanococcus aeolicus (strain ATCC BAA-1280 / DSM 17508 / OCM 812 / Nankai-3): hisC (A6UTL8)
- Methanococcus maripaludis (strain C5 / ATCC BAA-1333): hisC (A4FWW1)
- Methanococcus maripaludis (strain C6 / ATCC BAA-1332): hisC (A9AA96)
- Methanococcus maripaludis (strain C7 / ATCC BAA-1331): hisC (A6VGF6)
- Methanococcus maripaludis (strain DSM 14266 / JCM 13030 / NBRC 101832 / S2 / LL): hisC (P61003)
- Methanococcus vannielii (strain ATCC 35089 / DSM 1224 / JCM 13029 / OCM 148 / SB): hisC (A6UPL6)
- Methanocorpusculum labreanum (strain ATCC 43576 / DSM 4855 / Z): hisC (A2SSJ1)
- Methanoculleus marisnigri (strain ATCC 35101 / DSM 1498 / JR1): hisC (A3CWS8)
- Methanopyrus kandleri (strain AV19 / DSM 6324 / JCM 9639 / NBRC 100938): hisC (Q8TVG3)
- Methanosarcina acetivorans (strain ATCC 35395 / DSM 2834 / JCM 12185 / C2A): hisC (Q8TUE9)
- Methanosarcina barkeri (strain Fusaro / DSM 804): hisC (Q46E46)
- Methanosarcina mazei (strain ATCC BAA-159 / DSM 3647 / Goe1 / Go1 / JCM 11833 / OCM 88) (Methanosarcina frisia): hisC (Q8PX17)
- Methanosphaera stadtmanae (strain ATCC 43021 / DSM 3091 / JCM 11832 / MCB-3): hisC (Q2NEQ0)
- Methanosphaerula palustris (strain ATCC BAA-1556 / DSM 19958 / E1-9c): hisC (B8GIB0)
- Methanothermobacter thermautotrophicus (strain ATCC 29096 / DSM 1053 / JCM 10044 / NBRC 100330 / Delta H) (Methanobacterium thermoautotrophicum): hisC (O27624)
- Methylacidiphilum infernorum (isolate V4) (Methylokorus infernorum (strain V4)): hisC (B3DXN2)
- Methylibium petroleiphilum (strain ATCC BAA-1232 / LMG 22953 / PM1): hisC (A2SE05)
- Methylobacillus flagellatus: hisC (O07131)
- Methylobacterium nodulans (strain LMG 21967 / CNCM I-2342 / ORS 2060): hisC (B8IRU5)
- Methylobacterium sp. (strain 4-46): hisC (B0UN04)
- Methylococcus capsulatus (strain ATCC 33009 / NCIMB 11132 / Bath): hisC1 (Q609W4), hisC2 (Q608S3)
- Microcystis aeruginosa (strain NIES-843 / IAM M-2473): hisC (B0JJJ7)
- Moorella thermoacetica (strain ATCC 39073 / JCM 9320): hisC (Q2RL44)
- Mycobacterium avium (strain 104): hisC (A0QHI1)
- Mycobacterium bovis (strain ATCC BAA-935 / AF2122/97): hisC (P0A679), BQ2027_MB2256C (P63501)
- Mycobacterium bovis (strain BCG / Pasteur 1173P2): hisC (A1KJ16)
- Mycobacterium bovis (strain BCG / Tokyo 172 / ATCC 35737 / TMC 1019): hisC (C1ANM2)
- Mycobacterium leprae (strain Br4923): hisC (B8ZRB0)
- Mycobacterium leprae (strain TN): hisC (Q9X7B8)
- Mycobacterium marinum (strain ATCC BAA-535 / M): hisC (B2HQA3)
- Mycobacterium sp. (strain JLS): hisC (A3Q130)
- Mycobacterium sp. (strain KMS): hisC (A1UHK7)
- Mycobacterium sp. (strain MCS): hisC (Q1B7G5)
- Mycobacterium tuberculosis (strain ATCC 25177 / H37Ra): hisC (A5U2V6)
- Mycobacterium tuberculosis (strain ATCC 25618 / H37Rv): hisC (P9WML7), Rv2231c (P9WQ89)
- Mycobacterium tuberculosis (strain CDC 1551 / Oshkosh): hisC (P9WML6), MT2290 (P9WQ88)
- Mycobacterium ulcerans (strain Agy99): hisC (A0PP15)
- Mycolicibacterium paratuberculosis (strain ATCC BAA-968 / K-10) (Mycobacterium paratuberculosis): hisC (P61001)
- Mycolicibacterium smegmatis (Mycobacterium smegmatis): hisC (P28735)
- Mycolicibacterium smegmatis (strain ATCC 700084 / mc(2)155) (Mycobacterium smegmatis): hisC (A0QX82)
- Mycolicibacterium vanbaalenii (strain DSM 7251 / JCM 13017 / BCRC 16820 / KCTC 9966 / NRRL B-24157 / PYR-1) (Mycobacterium vanbaalenii): hisC (A1T8W2)
- Natronomonas pharaonis (strain ATCC 35678 / DSM 2160 / CIP 103997 / JCM 8858 / NBRC 14720 / NCIMB 2260 / Gabara) (Halobacterium pharaonis): hisC (Q3IRT1)
- Neisseria gonorrhoeae (strain ATCC 700825 / FA 1090): hisC (Q5F7D7)
- Neisseria gonorrhoeae (strain NCCP11945): hisC (B4RJ05)
- Neisseria meningitidis serogroup A / serotype 4A (strain DSM 15465 / Z2491): hisC (Q9JTH8)
- Neisseria meningitidis serogroup B (strain ATCC BAA-335 / MC58): hisC (Q9JYH7)
- Neisseria meningitidis serogroup C (strain 053442): hisC (A9M185)
- Neisseria meningitidis serogroup C / serotype 2a (strain ATCC 700532 / DSM 15464 / FAM18): hisC (A1KV06)
- Nicotiana plumbaginifolia (Leadwort-leaved tobacco) (Tex-Mex tobacco): HPA (Q9FEW2)
- Nicotiana tabacum (Common tobacco): HPA (O82030)
- Nitratidesulfovibrio vulgaris (strain ATCC 29579 / DSM 644 / CCUG 34227 / NCIMB 8303 / VKM B-1760 / Hildenborough) (Desulfovibrio vulgaris): hisC (Q72DA0)
- Nitratidesulfovibrio vulgaris (strain DP4) (Desulfovibrio vulgaris): hisC (A1VEW4)
- Nitratiruptor sp. (strain SB155-2): hisC (A6Q1Z5)
- Nitrobacter hamburgensis (strain DSM 10229 / NCIMB 13809 / X14): hisC (Q1QQD5)
- Nitrobacter winogradskyi (strain ATCC 25391 / DSM 10237 / CIP 104748 / NCIMB 11846 / Nb-255): hisC (Q3SV41)
- Nitrosococcus oceani (strain ATCC 19707 / BCRC 17464 / JCM 30415 / NCIMB 11848 / C-107): hisC1 (Q3JEN8), hisC2 (Q3J7H2)
- Nitrosomonas europaea (strain ATCC 19718 / CIP 103999 / KCTC 2705 / NBRC 14298): hisC1 (Q82WM3), hisC2 (Q82XE0)
- Nitrosospira multiformis (strain ATCC 25196 / NCIMB 11849 / C 71): hisC1 (Q2YAU6), hisC2 (Q2Y6Y6)
- Nocardia farcinica (strain IFM 10152): hisC (Q5YYP9)
- Nostoc sp. (strain PCC 7120 / SAG 25.82 / UTEX 2576): hisC1 (Q8YV89), hisC2 (Q8YMG7)
- Novosphingobium aromaticivorans (strain ATCC 700278 / DSM 12444 / CCUG 56034 / CIP 105152 / NBRC 16084 / F199): hisC (Q2GAI1)
- Oceanobacillus iheyensis (strain DSM 14371 / CIP 107618 / JCM 11309 / KCTC 3954 / HTE831): hisC1 (Q8ESS3), hisC2 (Q8EQB9)
- Oleidesulfovibrio alaskensis (strain ATCC BAA-1058 / DSM 17464 / G20) (Desulfovibrio alaskensis): hisC (Q311Z4)
- Paenarthrobacter aurescens (strain TC1): hisC (A1R558)
- Parabacteroides distasonis (strain ATCC 8503 / DSM 20701 / CIP 104284 / JCM 5825 / NCTC 11152): hisC (A6LAM2)
- Paracidovorax citrulli (strain AAC00-1) (Acidovorax citrulli): hisC (A1TKZ0)
- Paracoccus denitrificans (strain Pd 1222): hisC (Q51687)
- Paramagnetospirillum magneticum (strain ATCC 700264 / AMB-1) (Magnetospirillum magneticum): hisC (Q2W047)
- Pasteurella multocida (strain Pm70): hisC1 (Q9CLM3), hisC2 (Q9CMI7)
- Pectobacterium atrosepticum (strain SCRI 1043 / ATCC BAA-672) (Erwinia carotovora subsp. atroseptica): hisC (Q6D410)
- Pectobacterium carotovorum subsp. carotovorum (strain PC1): hisC (C6DF75)
- Pelagibacter ubique (strain HTCC1062): hisC (Q4FP52)
- Pelodictyon phaeoclathratiforme (strain DSM 5477 / BU-1): hisC (B4SGL8)
- Pelotomaculum thermopropionicum (strain DSM 13744 / JCM 10971 / SI): hisC (A5CZ78)
- Phocaeicola vulgatus (strain ATCC 8482 / DSM 1447 / JCM 5826 / CCUG 4940 / NBRC 14291 / NCTC 11154) (Bacteroides vulgatus): hisC (A6L2V8)
- Photobacterium profundum (strain SS9): hisC (Q6LT75)
- Photorhabdus laumondii subsp. laumondii (strain DSM 15139 / CIP 105565 / TT01) (Photorhabdus luminescens subsp. laumondii): hisCD (Q7N6I1)
- Polaromonas naphthalenivorans (strain CJ2): hisC (A1VK38)
- Prosthecochloris aestuarii (strain DSM 271 / SK 413): hisC (B4S8L6)
- Pseudoalteromonas atlantica (strain T6c / ATCC BAA-1087): hisC (Q15RU8)
- Pseudomonas aeruginosa (strain ATCC 15692 / DSM 22644 / CIP 104116 / JCM 14847 / LMG 12228 / 1C / PRS 101 / PAO1): hisC1 (Q9HVX0), hisC2 (Q9HZ68)
- Pseudomonas entomophila (strain DSM 28517 / CCUG 61470 / CECT 7985 / L48): hisC (Q1IE97)
- Pseudomonas fluorescens (strain ATCC BAA-477 / NRRL B-23932 / Pf-5): hisC1 (Q4KI72), hisC2 (Q4K8N0)
- Pseudomonas fluorescens (strain Pf0-1): hisC1 (Q3KHZ1), hisC2 (Q3K8U2)
- Pseudomonas putida (strain ATCC 47054 / DSM 6125 / CFBP 8728 / NCIMB 11950 / KT2440): hisC (Q88P86)
- Pseudomonas putida (strain ATCC 700007 / DSM 6899 / JCM 31910 / BCRC 17059 / LMG 24140 / F1): hisC (A5VZ57)
- Pseudomonas putida (strain GB-1): hisC (B0KQJ6)
- Pseudomonas putida (strain W619): hisC (B1JBC0)
- Pseudomonas savastanoi pv. phaseolicola (strain 1448A / Race 6) (Pseudomonas syringae pv. phaseolicola (strain 1448A / Race 6)): hisC (Q48ED0)
- Pseudomonas syringae pv. syringae (strain B728a): hisC (Q4ZNW0)
- Pseudomonas syringae pv. tomato (strain ATCC BAA-871 / DC3000): hisC (Q87WV6)
- Psychrobacter arcticus (strain DSM 17307 / VKM B-2377 / 273-4): hisC1 (Q4FSH2), hisC2 (Q4FQF9)
- Pyrococcus furiosus (strain ATCC 43587 / DSM 3638 / JCM 8422 / Vc1): hisC (Q8TH25)
- Ralstonia nicotianae (strain ATCC BAA-1114 / GMI1000) (Ralstonia solanacearum): hisC1 (Q8XV80), hisC2 (Q8Y0Y8)
- Rhizobium meliloti (strain 1021) (Ensifer meliloti) (Sinorhizobium meliloti): hisC1 (Q92MG0), hisC2 (Q92L21), hisC3 (Q930J0)
- Rhodococcus jostii (strain RHA1): hisC (Q0SHX9)
- Rhodococcus opacus (strain B4): hisC (C1ATZ5)
- Rhodopirellula baltica (strain DSM 10527 / NCIMB 13988 / SH1): hisC (Q7UNC3)
- Rhodopseudomonas palustris (strain ATCC BAA-98 / CGA009): hisC (P61002)
- Rhodopseudomonas palustris (strain BisA53): hisC (Q07IG8)
- Rhodopseudomonas palustris (strain BisB18): hisC (Q20YH9)
- Rhodopseudomonas palustris (strain BisB5): hisC (Q131B9)
- Rhodopseudomonas palustris (strain HaA2): hisC (Q2IS68)
- Rhodopseudomonas palustris (strain TIE-1): hisC (B3Q8Z5)
- Rhodospirillum centenum (strain ATCC 51521 / SW): hisC (B6IYQ0)
- Rhodospirillum rubrum (strain ATCC 11170 / ATH 1.1.1 / DSM 467 / LMG 4362 / NCIMB 8255 / S1): hisC (Q2RP86)
- Rippkaea orientalis (strain PCC 8801 / RF-1) (Cyanothece sp. (strain PCC 8801)): hisC (B7JUI4)
- Roseiflexus castenholzii (strain DSM 13941 / HLO8): hisC (A7NFV2)
- Roseiflexus sp. (strain RS-1): hisC (A5V022)
- Roseobacter denitrificans (strain ATCC 33942 / OCh 114) (Erythrobacter sp. (strain OCh 114)) (Roseobacter denitrificans): hisC (Q163G3)
- Rubrobacter xylanophilus (strain DSM 9941 / JCM 11954 / NBRC 16129 / PRD-1): hisC (Q1AY33)
- Ruegeria pomeroyi (strain ATCC 700808 / DSM 15171 / DSS-3) (Silicibacter pomeroyi): hisC (Q5LNM6)
- Ruegeria sp. (strain TM1040) (Silicibacter sp.): hisC (Q1GET3)
- Ruminiclostridium cellulolyticum (strain ATCC 35319 / DSM 5812 / JCM 6584 / H10) (Clostridium cellulolyticum): hisC (B8I5V1)
- Saccharolobus solfataricus (strain ATCC 35092 / DSM 1617 / JCM 11322 / P2) (Sulfolobus solfataricus): hisC (O33770)
- Saccharomyces cerevisiae (strain ATCC 204508 / S288c) (Baker's yeast): HIS5 (P07172)
- Salmonella agona (strain SL483): hisC (B5EX40)
- Salmonella arizonae (strain ATCC BAA-731 / CDC346-86 / RSK2980): hisC (A9ML15)
- Salmonella choleraesuis (strain SC-B67): hisC (Q57MS2)
- Salmonella dublin (strain CT_02021853): hisC (B5FM42)
- Salmonella enteritidis PT4 (strain P125109): hisC (B5QZL3)
- Salmonella gallinarum (strain 287/91 / NCTC 13346): hisC (B5RBR3)
- Salmonella heidelberg (strain SL476): hisC (B4T9N5)
- Salmonella newport (strain SL254): hisC (B4SX42)
- Salmonella paratyphi A (strain AKU_12601): hisC (B5BFB9)
- Salmonella paratyphi A (strain ATCC 9150 / SARB42): hisC (Q5PDP4)
- Salmonella paratyphi B (strain ATCC BAA-1250 / SPB7): hisC (A9MSC2)
- Salmonella paratyphi C (strain RKS4594): hisC (C0Q1K1)
- Salmonella schwarzengrund (strain CVM19633): hisC (B4TMR6)
- Salmonella typhi: hisC (Q8Z5J9)
- Salmonella typhimurium (strain LT2 / SGSC1412 / ATCC 700720): hisC (P10369)
- Schizosaccharomyces pombe (strain 972 / ATCC 24843) (Fission yeast): his3 (P36605)
- Serratia proteamaculans (strain 568): hisC (A8GC78)
- Shewanella amazonensis (strain ATCC BAA-1098 / SB2B): hisC (A1S6Z2)
- Shewanella oneidensis (strain ATCC 700550 / JCM 31522 / CIP 106686 / LMG 19005 / NCIMB 14063 / MR-1): hisC (Q8EFB2)
- Shigella boydii serotype 18 (strain CDC 3083-94 / BS512): hisC (B2TYF9)
- Shigella boydii serotype 4 (strain Sb227): hisC (Q323J1)
- Shigella dysenteriae serotype 1 (strain Sd197): hisC (Q32EF0)
- Shigella flexneri: hisC (Q83KJ6)
- Shigella flexneri serotype 5b (strain 8401): hisC (Q0T3A6)
- Shigella sonnei (strain Ss046): hisC (Q3Z0G4)
- Shouchella clausii (strain KSM-K16) (Alkalihalobacillus clausii): hisC (Q5WGR9)
- Sinorhizobium fredii (strain NBRC 101917 / NGR234): hisC (P55683)
- Sodalis glossinidius (strain morsitans): hisC (Q2NTX2)
- Sphingopyxis alaskensis (strain DSM 13593 / LMG 18877 / RB2256) (Sphingomonas alaskensis): hisC (Q1GP30)
- Staphylococcus aureus (strain COL): hisC (Q5HHU9)
- Staphylococcus aureus (strain JH1): hisC (A6TZK2)
- Staphylococcus aureus (strain JH9): hisC (A5IQS7)
- Staphylococcus aureus (strain MRSA252): hisC (Q6GIR8)
- Staphylococcus aureus (strain MSSA476): hisC (Q6GBA6)
- Staphylococcus aureus (strain MW2): hisC (Q8NXN3)
- Staphylococcus aureus (strain Mu3 / ATCC 700698): hisC (A7WZL0)
- Staphylococcus aureus (strain Mu50 / ATCC 700699): hisC (P67724)
- Staphylococcus aureus (strain N315): hisC (P67725)
- Staphylococcus aureus (strain NCTC 8325 / PS 47): hisC (Q2G087)
- Staphylococcus aureus (strain Newman): hisC (A6QF32)
- Staphylococcus aureus (strain USA300 / TCH1516): hisC (A8YZZ5)
- Staphylococcus aureus (strain USA300): hisC (Q2FIR7)
- Staphylococcus aureus (strain bovine RF122 / ET3-1): hisC (Q2YSI3)
- Staphylococcus carnosus (strain TM300): hisC (B9DK21)
- Staphylococcus epidermidis (strain ATCC 12228 / FDA PCI 1200): hisC (Q8CTG8)
- Staphylococcus epidermidis (strain ATCC 35984 / DSM 28319 / BCRC 17069 / CCUG 31568 / BM 3577 / RP62A): hisC (Q5HR08)
- Staphylococcus haemolyticus (strain JCSC1435): hisC (Q4L4E7)
- Staphylococcus saprophyticus subsp. saprophyticus (strain ATCC 15305 / DSM 20229 / NCIMB 8711 / NCTC 7292 / S-41): hisC (Q49VS0)
- Stenotrophomonas maltophilia (strain K279a): hisC (B2FPM0)
- Stenotrophomonas maltophilia (strain R551-3): hisC (B4STN8)
- Streptococcus gordonii (strain Challis / ATCC 35105 / BCRC 15272 / CH1 / DL1 / V288): hisC (A8AY31)
- Streptococcus mutans serotype c (strain ATCC 700610 / UA159): hisC (Q8DTQ4)
- Streptococcus sanguinis (strain SK36): hisC (A3CNT7)
- Streptococcus thermophilus (strain ATCC BAA-491 / LMD-9): hisC (Q03K75)
- Streptomyces avermitilis (strain ATCC 31267 / DSM 46492 / JCM 5070 / NBRC 14893 / NCIMB 12804 / NRRL 8165 / MA-4680): hisC (Q82AA5)
- Streptomyces coelicolor (strain ATCC BAA-471 / A3(2) / M145): hisC (P16246)
- Stutzerimonas stutzeri (Pseudomonas stutzeri): hisC (Q9RI00)
- Sulfurimonas denitrificans (strain ATCC 33889 / DSM 1251) (Thiomicrospira denitrificans (strain ATCC 33889 / DSM 1251)): hisC (Q30TC9)
- Sulfurisphaera tokodaii (strain DSM 16993 / JCM 10545 / NBRC 100140 / 7) (Sulfolobus tokodaii): hisC (Q970Z4)
- Sulfurovum sp. (strain NBC37-1): hisC (A6QBY8)
- Symbiobacterium thermophilum (strain DSM 24528 / JCM 14929 / IAM 14863 / T): hisC (Q67KI2)
- Synechococcus elongatus (strain ATCC 33912 / PCC 7942 / FACHB-805) (Anacystis nidulans R2): hisC (Q31PF9)
- Synechococcus sp. (strain ATCC 27144 / PCC 6301 / SAUG 1402/1) (Anacystis nidulans): hisC (Q5N4R3)
- Synechococcus sp. (strain JA-2-3B'a(2-13)) (Cyanobacteria bacterium Yellowstone B-Prime): hisC (Q2JPM4)
- Synechococcus sp. (strain JA-3-3Ab) (Cyanobacteria bacterium Yellowstone A-Prime): hisC (Q2JTG5)
- Synechocystis sp. (strain ATCC 27184 / PCC 6803 / Kazusa): hisC (P73807)
- Syntrophotalea carbinolica (strain DSM 2380 / NBRC 103641 / GraBd1) (Pelobacter carbinolicus): hisC (Q3A7R3)
- Syntrophus aciditrophicus (strain SB): hisC (Q2LST8)
- Thermoanaerobacter pseudethanolicus (strain ATCC 33223 / 39E) (Clostridium thermohydrosulfuricum): hisC (B0K735)
- Thermoanaerobacter sp. (strain X514): hisC (B0K625)
- Thermobifida fusca (strain YX): hisC (Q47QS8)
- Thermococcus gammatolerans (strain DSM 15229 / JCM 11827 / EJ3): hisC (C5A7A4)
- Thermococcus kodakarensis (strain ATCC BAA-918 / JCM 12380 / KOD1) (Pyrococcus kodakaraensis (strain KOD1)): hisC (Q5JFU6)
- Thermosynechococcus vestitus (strain NIES-2133 / IAM M-273 / BP-1): hisC (Q8DM42)
- Thermotoga maritima (strain ATCC 43589 / DSM 3109 / JCM 10099 / NBRC 100826 / MSB8): hisC (Q9X0D0)
- Thermotoga neapolitana (strain ATCC 49049 / DSM 4359 / NBRC 107923 / NS-E): hisC (B9K9R9)
- Thermotoga petrophila (strain ATCC BAA-488 / DSM 13995 / JCM 10881 / RKU-1): hisC (A5INE2)
- Thermotoga sp. (strain RQ2): hisC (B1L869)
- Thiobacillus denitrificans (strain ATCC 25259 / T1): hisC1 (Q3SK85), hisC2 (Q3SI68)
- Thiocapsa roseopersicina: hisC (Q9L6I2)
- Trichodesmium erythraeum (strain IMS101): hisC (Q10VS0)
- Trichormus variabilis (strain ATCC 29413 / PCC 7937) (Anabaena variabilis): hisC1 (Q3M504), hisC2 (Q3MAX6)
- Vesicomyosocius okutanii subsp. Calyptogena okutanii (strain HA): hisC (A5CVR5)
- Vibrio campbellii (strain ATCC BAA-1116): hisC (A7MX17)
- Vibrio cholerae serotype O1 (strain ATCC 39315 / El Tor Inaba N16961): hisC (Q9KSX2)
- Vibrio cholerae serotype O1 (strain ATCC 39541 / Classical Ogawa 395 / O395): hisC (A5F2A2)
- Vibrio cholerae serotype O1 (strain M66-2): hisC (C3LU31)
- Vibrio parahaemolyticus serotype O3:K6 (strain RIMD 2210633): hisC (Q87QL0)
- Vibrio vulnificus (strain CMCP6): hisC (Q8D8Q1)
- Vibrio vulnificus (strain YJ016): hisC (Q7MLS5)
- Wolinella succinogenes (strain ATCC 29543 / DSM 1740 / CCUG 13145 / JCM 31913 / LMG 7466 / NCTC 11488 / FDC 602W) (Vibrio succinogenes): hisC (Q7M7Y6)
- Xanthobacter versatilis: hisC (A7ICA9)
- Xanthomonas campestris pv. campestris (strain 8004): hisC (Q4UU41)
- Xanthomonas campestris pv. campestris (strain ATCC 33913 / DSM 3586 / NCPPB 528 / LMG 568 / P 25): hisC (P58892)
- Xanthomonas campestris pv. campestris (strain B100): hisC (B0RSL5)
- Xanthomonas citri pv. citri (strain 306): hisC (P58891)
- Xanthomonas euvesicatoria pv. vesicatoria (strain 85-10) (Xanthomonas campestris pv. vesicatoria): hisC (Q3BUF6)
- Xanthomonas oryzae pv. oryzae (strain KACC10331 / KXO85): hisC (Q5H0L0)
- Xanthomonas oryzae pv. oryzae (strain MAFF 311018): hisC (Q2P3K2)
- Xylella fastidiosa (strain 9a5c): hisC (Q9PBC6)
- Xylella fastidiosa (strain M12): hisC (B0U3B2)
- Xylella fastidiosa (strain M23): hisC (B2I5Y0)
- Xylella fastidiosa (strain Temecula1 / ATCC 700964): hisC (Q87C30)
- Yersinia enterocolitica serotype O:8 / biotype 1B (strain NCTC 13174 / 8081): hisC (A1JTV9)
- Yersinia pestis: hisC (Q8ZFX6)
- Yersinia pestis (strain Pestoides F): hisC (A4TKK4)
- Yersinia pestis bv. Antiqua (strain Angola): hisC (A9R2K5)
- Yersinia pestis bv. Antiqua (strain Antiqua): hisC (Q1C9R1)
- Yersinia pestis bv. Antiqua (strain Nepal516): hisC (Q1CGX0)
- Yersinia pseudotuberculosis serotype I (strain IP32953): hisC (Q66C50)
- Yersinia pseudotuberculosis serotype IB (strain PB1/+): hisC (B2JZM8)
- Yersinia pseudotuberculosis serotype O:1b (strain IP 31758): hisC (A7FJH1)
- Yersinia pseudotuberculosis serotype O:3 (strain YPIII): hisC (B1JPW1)
- Zymomonas mobilis subsp. mobilis (strain ATCC 31821 / ZM4 / CP4): hisC (P34037)
